A KEGG module

Reaction steps:
Step 1: Chorismate => Anthranilate. Chorismate + Ammonia <=> Anthranilate + Pyruvate + H2O (R00985, EC 4.1.3.27); catalysed by anthranilate synthase / indole-3-glycerol phosphate synthase (TRP3, K01656), anthranilate synthase component I (trpE, K01657), anthranilate synthase component II (trpG, K01658), anthranilate synthase/phosphoribosyltransferase (trpGD, K13497), anthranilate synthase / indole-3-glycerol phosphate synthase / phosphoribosylanthranilate isomerase (TRP1, K13501), anthranilate synthase (trpEG, K13503). Genes: budding yeast TRP3, TRP2; Arabidopsis ASA2, AT3G55870, ASA1, AT1G24807, AT1G24909, AT1G25083, AT1G25155, ASB1, AT5G57890; E. coli trpE, trpD. Alternatively: Chorismate + L-Glutamine <=> Anthranilate + Pyruvate + L-Glutamate (R00986, EC 4.1.3.27); catalysed by anthranilate synthase / indole-3-glycerol phosphate synthase (TRP3, K01656), anthranilate synthase component I (trpE, K01657), anthranilate synthase component II (trpG, K01658), anthranilate synthase/phosphoribosyltransferase (trpGD, K13497), anthranilate synthase / indole-3-glycerol phosphate synthase / phosphoribosylanthranilate isomerase (TRP1, K13501), anthranilate synthase (trpEG, K13503). Genes: budding yeast TRP3, TRP2; Arabidopsis ASA2, AT3G55870, ASA1, AT1G24807, AT1G24909, AT1G25083, AT1G25155, ASB1, AT5G57890; E. coli trpE, trpD.
Step 2: Anthranilate => N-(5-Phospho-D-ribosyl)anthranilate. N-(5-Phospho-D-ribosyl)anthranilate + Diphosphate <=> Anthranilate + 5-Phospho-alpha-D-ribose 1-diphosphate (R01073, EC 2.4.2.18); catalysed by anthranilate phosphoribosyltransferase (trpD, K00766), anthranilate synthase/phosphoribosyltransferase (trpGD, K13497). Genes: budding yeast TRP4; Arabidopsis TRP1; E. coli trpD.
Step 3: N-(5-Phospho-D-ribosyl)anthranilate => 1-(2-Carboxyphenylamino)-1-deoxy-D-ribulose 5-phosphate. N-(5-Phospho-D-ribosyl)anthranilate <=> 1-(2-Carboxyphenylamino)-1-deoxy-D-ribulose 5-phosphate (R03509, EC 5.3.1.24); catalysed by phosphoribosylanthranilate isomerase (trpF, K01817), indole-3-glycerol phosphate synthase / phosphoribosylanthranilate isomerase (trpCF, K13498), anthranilate synthase / indole-3-glycerol phosphate synthase / phosphoribosylanthranilate isomerase (TRP1, K13501), phosphoribosyl isomerase A (priA, K24017). Genes: budding yeast TRP1; Arabidopsis PAI1, PAI3, PAI2; E. coli trpC.
Step 4: 1-(2-Carboxyphenylamino)-1-deoxy-D-ribulose 5-phosphate => Indoleglycerol phosphate. 1-(2-Carboxyphenylamino)-1-deoxy-D-ribulose 5-phosphate <=> Indoleglycerol phosphate + CO2 + H2O (R03508, EC 4.1.1.48); catalysed by indole-3-glycerol phosphate synthase (trpC, K01609), anthranilate synthase / indole-3-glycerol phosphate synthase (TRP3, K01656), indole-3-glycerol phosphate synthase / phosphoribosylanthranilate isomerase (trpCF, K13498), anthranilate synthase / indole-3-glycerol phosphate synthase / phosphoribosylanthranilate isomerase (TRP1, K13501). Genes: budding yeast TRP3; Arabidopsis AT2G04400, AT5G48220; E. coli trpC.
Step 5: Indoleglycerol phosphate => L-Tryptophan. L-Serine + Indoleglycerol phosphate <=> L-Tryptophan + D-Glyceraldehyde 3-phosphate + H2O (R02722, EC 4.2.1.20); catalysed by tryptophan synthase (TRP, K01694), tryptophan synthase alpha chain (trpA, K01695), tryptophan synthase beta chain (trpB, K01696), tryptophan synthase beta chain (trpB, K06001). Genes: budding yeast TRP5; Arabidopsis TSA1, AT4G02610, TSB2, AT5G28237, TSB1, TSBtype2; E. coli trpA, trpB.

Required orthologs, block by block:
Step 1: [[[complex of anthranilate synthase component I (trpE, K01657) + anthranilate synthase component II (trpG, K01658)] or anthranilate synthase (trpEG, K13503) or anthranilate synthase / indole-3-glycerol phosphate synthase / phosphoribosylanthranilate isomerase (TRP1, K13501) or anthranilate synthase / indole-3-glycerol phosphate synthase (TRP3, K01656)], then anthranilate phosphoribosyltransferase (trpD, K00766)] or anthranilate synthase/phosphoribosyltransferase (trpGD, K13497)
Step 2: [[phosphoribosylanthranilate isomerase (trpF, K01817) or phosphoribosyl isomerase A (priA, K24017)], then [anthranilate synthase / indole-3-glycerol phosphate synthase (TRP3, K01656) or indole-3-glycerol phosphate synthase (trpC, K01609)]] or indole-3-glycerol phosphate synthase / phosphoribosylanthranilate isomerase (trpCF, K13498) or anthranilate synthase / indole-3-glycerol phosphate synthase / phosphoribosylanthranilate isomerase (TRP1, K13501)
Step 3: [complex of tryptophan synthase alpha chain (trpA, K01695) + [tryptophan synthase beta chain (trpB, K01696) or tryptophan synthase beta chain (trpB, K06001)]] or tryptophan synthase (TRP, K01694)

Logical definition:
(((K01657+K01658,K13503,K13501,K01656) K00766),K13497) (((K01817,K24017) (K01656,K01609)),K13498,K13501) (K01695+(K01696,K06001),K01694)

Organisms with the complete set:
6672 genomes: Bacteria 5996, Archaea 329, Fungi 179, Plants 168
Including Saccharomyces cerevisiae (budding yeast), Arabidopsis thaliana (thale cress), Escherichia coli K-12 MG1655

This module is Tryptophan biosynthesis, chorismate => tryptophan.
KEGG module M00023
Class: Pathway modules > Amino acid metabolism > Aromatic amino acid metabolism

Pathways:
Phenylalanine, tyrosine and tryptophan biosynthesis (map00400)
Metabolic pathways (map01100)
Biosynthesis of secondary metabolites (map01110)
Biosynthesis of amino acids (map01230)
